EC 5.4.99.1: Methylaspartate mutase (BRENDA) (part 2 of 2)
Reaction: L-threo-3-methylaspartate = L-glutamate
Cloning in Clostridium tetanomorphum: polypeptide chains sigma and epsilon expressed in Escherichia coli [Buckel 1996]; overexpression of component E and S in Escherichia coli [Holloway 1994]; 13C,15N-labeled MutS, the coenzyme B12-binding subunit of glutamate mutase prepared by overexpression from Escherichia coli [Hoffmann 2001]; glutamate mutase S component MutS. Induction strategy to enhance the level of protein expression in bacteriophage T7 expression system in Escherichia coli. Yield of purified protein is increased threefold by reducing the induction temperature to 20°C and using 0.2% lactose and 50 mg per l IPTG simultaneously as inducers [Weng 2006]; genes mutS and mutE, recombinant expression of His-tagged enzyme in Escherichia coli strain Rosetta2 (DE3) pLysS [Wang 2015]
Purification in Clostridium tetanomorphum: purification of component E and component S [Barker 1969, Switzer 1982, Barker 1985, Barker 1972]; fusion protein in which the cobalamin-binding subunit is linked to the catalytic subunit [Holloway 1996a]; cloning and overexpression in Escherichia coli allows component E to be obtained in homogeneous form, free of inhibiting cobamides and traces of component S [Holloway 1994]; recombinant His-tagged enzyme from Escherichia coli strain Rosetta2 (DE3) pLysS by nickel affinity chromatograpyh and ultrafiltration, recombinant expression in Escherichia coli strain BW25113, coexpression with Clostridium tetanomorphum 3-methylaspartate ammonia lyase [Wang 2015]
Application in Clostridium tetanomorphum: synthesis (induction strategy to enhance the level of protein expression in bacteriophage T7 expression system in Escherichia coli. Yield of purified glutamate mutase S component MutS protein is increased threefold by reducing the induction temperature to 20°C and using 0.2% lactose and 50 mg per l IPTG simultaneously as inducers) [Weng 2006]
Names used in Clostridium tetanomorphum: AdoCbl-dependent glutamate mutase [Chen 2008]; Glutamate mutase [Wang 2015]; mutE (gene name, large subunit) [Wang 2015]; mutS (gene name, small subunit) [Wang 2015]

Protein in Streptomyces ansochromogenes: studied in [Li 2005]
Substrates and products in Streptomyces ansochromogenes: L-glutamate -> L-threo-3-methylaspartate [Li 2005]
Cofactors in Streptomyces ansochromogenes: coenzyme B12 (binds to subunit SanU with about 0.1 mol Co per mol SanU) [Li 2005]
Metals and ions in Streptomyces ansochromogenes: Co2+ (0.1 mol per mol of subunit SanU) [Li 2005]
KM in Streptomyces ansochromogenes: 5.2 mM for L-threo-3-methylaspartate (37°C) [Li 2005]
Post-translational modification in Streptomyces ansochromogenes: sulfhydryl compounds are not essential for maintaining active SanU, but for activity of reassembled enzyme compolex [Li 2005]
Subunits in Streptomyces ansochromogenes: x * 18000, SDS-PAGE, x * 18370, calcultated, subunit SanU, x * 48000, SDS-PAGE, x * 47850, calculated, subunit SanV [Li 2005]; no enzymic activity for subunit SanU or SanV alone, enzymic activity results after mixing both subunits plus coenzyme B12, reversible and dynamical equilibrium between SanU and SanV in formation of a possibly tetrameric complex [Li 2005]
Molecular weight in Streptomyces ansochromogenes: 18000 Da (x * 18000, SDS-PAGE, x * 18370, calcultated, subunit SanU, x * 48000, SDS-PAGE, x * 47850, calculated, subunit SanV) [Li 2005]; 18370 Da (x * 18000, SDS-PAGE, x * 18370, calcultated, subunit SanU, x * 48000, SDS-PAGE, x * 47850, calculated, subunit SanV) [Li 2005]; 47850 Da (x * 18000, SDS-PAGE, x * 18370, calcultated, subunit SanU, x * 48000, SDS-PAGE, x * 47850, calculated, subunit SanV) [Li 2005]; 48000 Da (x * 18000, SDS-PAGE, x * 18370, calcultated, subunit SanU, x * 48000, SDS-PAGE, x * 47850, calculated, subunit SanV) [Li 2005]
pH range in Streptomyces ansochromogenes: 7.5-8.5 [Li 2005]
Temperature range in Streptomyces ansochromogenes: 35-42 °C [Li 2005]
Cloning in Streptomyces ansochromogenes: individual expression of SanU and SanV in Escherichia coli [Li 2005]
Purification in Streptomyces ansochromogenes: after individual expression of SanU and SanV in Escherichia coli [Li 2005]
Names used in Streptomyces ansochromogenes: SanU [Li 2005]; SanV [Li 2005]

Protein in Fusobacterium varium: studied in [Ramezani 2011]
Natural substrates and products in Fusobacterium varium: L-threo-3-methylaspartate -> L-glutamate [Ramezani 2011]
Substrates and products in Fusobacterium varium: L-threo-3-methylaspartate -> L-glutamate (equilibrium constants favouring glutamate over 3-methylaspartate, formation of L-threo-(2S,3S)- and L-erythro-(2S,3R)-3-methylaspartate in the reverse reaction direction; product: no activity with D-glutamate) [Ramezani 2011]
Cofactors in Fusobacterium varium: 5'-deoxyadenosylcobalamin (i.e. coenzyme B12, required for activity) [Ramezani 2011]
Metals and ions in Fusobacterium varium: Co2+ (essential constituent of coenzyme B12) [Ramezani 2011]
Inhibitors (-) in Fusobacterium varium: charcoal adsorbs coenzyme B12 and inactivates glutamate mutase [Ramezani 2011]
Function in Fusobacterium varium: metabolism (glutamate mutase and methylaspartase are the first two enzymes in the methylaspartate pathway, overview) [Ramezani 2011]
Subunits in Fusobacterium varium: x * 15000 + x * 51000, about [Ramezani 2011]
Molecular weight in Fusobacterium varium: 15000 Da (x * 15000 + x * 51000, about) [Ramezani 2011]; 51000 Da (x * 15000 + x * 51000, about) [Ramezani 2011]
Names used in Fusobacterium varium: Glutamate mutase [Ramezani 2011]

Protein in Cereibacter sphaeroides / Rhodospirillum rubrum: studied in [Ohmori 1971, Ohmori 1974, Switzer 1982, Barker 1972]
Natural substrates and products in Cereibacter sphaeroides / Rhodospirillum rubrum: Glu -> ? (the enzyme is involved in the dissimilation of Glu to acetyl-CoA and pyruvate through the following pathway) [Ohmori 1974]; Glu -> ? (energy-yielding fermentation of Glu) [Switzer 1982]; Glu -> ? [Barker 1972]
Substrates and products in Cereibacter sphaeroides / Rhodospirillum rubrum: L-Glu -> threo-3-Methylaspartate [Ohmori 1971, Ohmori 1974, Switzer 1982]; L-Glu -> threo-3-Methylaspartate (r) [Barker 1972]; L-Glu -> threo-3-Methylaspartate (equilibrium favours glutamate formation) [Barker 1972]
Cofactors in Cereibacter sphaeroides / Rhodospirillum rubrum: Cobalamin (dependent on) [Ohmori 1971, Ohmori 1974]; Cobalamin [Switzer 1982, Barker 1972]
Inhibitors (-) in Cereibacter sphaeroides / Rhodospirillum rubrum: Hog intrinsic factor (coenzyme B12 restores activity) [Ohmori 1971]

Protein in Priestia megaterium: studied in [Biedendieck 2010]
Substrates and products in Priestia megaterium: L-Glu -> L-threo-3-methylaspartate [Biedendieck 2010]
Cofactors in Priestia megaterium: adenosylcobalamin [Biedendieck 2010]
Function in Priestia megaterium: physiological function (overexpression of glmS leads to a 4.9fold enhancement of intracellular vitamin B12 concentration) [Biedendieck 2010]
Names used in Priestia megaterium: GlmS [Biedendieck 2010]; Glutamate mutase [Biedendieck 2010]

Protein in Homo sapiens: studied in [Yoon 2010]
Substrates and products in Homo sapiens: L-glutamate -> L-threo-3-methylaspartate [Yoon 2010]
Cofactors in Homo sapiens: adenosylcobalamin (dependent on) [Yoon 2010]
Cloning in Homo sapiens: expressed in Escherichia coli [Yoon 2010]
Names used in Homo sapiens: Glutamate mutase [Yoon 2010]

Protein in Acetoanaerobium sticklandii / Clostridium saccharobutyricum / Clostridium tetani: studied in [Switzer 1982]
Natural substrates and products in Acetoanaerobium sticklandii / Clostridium saccharobutyricum / Clostridium tetani: Glu -> ? (energy-yielding fermentation of Glu) [Switzer 1982]
Substrates and products in Acetoanaerobium sticklandii / Clostridium saccharobutyricum / Clostridium tetani: L-Glu -> threo-3-Methylaspartate [Switzer 1982]

Protein in Clostridium sp. / Clostridium sp. SB4: SB4 [Switzer 1982]
Natural substrates and products in Clostridium sp. / Clostridium sp. SB4: Glu -> ? (energy-yielding fermentation of Glu) [Switzer 1982]
Substrates and products in Clostridium sp. / Clostridium sp. SB4: L-Glu -> threo-3-Methylaspartate [Switzer 1982]

Natural substrates and products in Fusobacterium varium NCTC 10560 / ATCC 8501: L-threo-3-methylaspartate -> L-glutamate [Ramezani 2011]
Substrates and products in Fusobacterium varium NCTC 10560 / ATCC 8501: L-threo-3-methylaspartate -> L-glutamate (equilibrium constants favouring glutamate over 3-methylaspartate, formation of L-threo-(2S,3S)- and L-erythro-(2S,3R)-3-methylaspartate in the reverse reaction direction; product: no activity with D-glutamate) [Ramezani 2011]

Protein in Clostridium tetanomorphum ATCC 15920: glmS (Q05488), glmE (Q05509) (small sigma subunit and large epsilon subunit, respectively) [Wang 2015]
Natural substrates and products in Clostridium tetanomorphum ATCC 15920: L-threo-3-methylaspartate <=> L-glutamate [Wang 2015]

Protein in no activity in Acidaminococcus fermentans / no activity in Clostridium microsporum / no activity in Fusobacterium fusiforme / no activity in Fusobacterium nucleatum / no activity in Micrococcus aerogenes: studied in [Switzer 1982]

Protein in no activity in Escherichia coli: studied in [Wang 2015]

References:
[Ohmori 1971] Ohmori, H.; Ishitani, H.; Sato, K.; Shimizu, S.; Fukui, S. Vitamin B12 dependent glutamate mutase activity in photosynthetic bacteria (1971), Biochem. Biophys. Res. Commun., 43, 156-162.
[Ohmori 1974] Ohmori, H.; Ishitani, H.; Sato, K.; Shimizu, S.; Fukui, S. Metabolism of glutamate in purple nonsulfur bacteria. Participation of vitamin B12 (1974), Agric. Biol. Chem., 38, 359-365.
[Barker 1969] Barker, H.A. Glutamate mutase (1969), Methods Enzymol., 13, 319-330.
[Switzer 1982] Switzer, R.L. Glutamate mutase (1982), B12 (Dolphin, D. ed. ) Wiley, New York, 2, 289-305.
[Barker 1985] Barker, H.A. beta-Methylaspartate-glutamate mutase from Clostridium tetanomorphum (1985), Methods Enzymol., 113, 121-133.
[Barker 1972] Barker, H.A. Coenzyme B12-dependent mutases causing carbon chain rearrangements (1972), The Enzymes, 3rd Ed. (Boyer, P. D. , ed. ), 6, 509-537.
[Buckel 1996] Buckel, W.; Golding, B.T. Glutamate and 2-methyleneglutarate mutase: from microbial curiosities to paradigms for coenzyme B12-dependent enzymes (1996), Chem. Soc. Rev., 25, 329-337.
[Holloway 1996a] Holloway, D.E.; Harding, S.E.; Marsh, E.N.G. Adenosylcobalamin-dependent glutamate mutase: properties of a fusion protein in which the cobalamin-binding subunit is linked to the catalytic subunit (1996), Biochem. J., 320, 825-830.
[Holloway 1994] Holloway, D.E.; Marsh, E.N.G. Adenosylcobalamin-dependent glutamate mutase from Clostridium tetanomorphum. Overexpression in Escherichia coli, purification, and characterization of the recombinant enzyme (1994), J. Biol. Chem., 269, 20425-20430.
[Hoffmann 2001] Hoffmann, B.; Tollinger, M.; Konrat, R.; Huhta, M.; Marsh, E.N.G.; Krautler, B. A protein pre-organized to trap the nucleotide moiety of coenzyme B12: refined solution structure of the B12-binding subunit of glutamate mutase from Clostridium tetanomorphum (2001), ChemBioChem, 2, 643-655.
[Li 2005] Li, Y.; Ling, H.; Li, W.; Tan, H. Improvement of nikkomycin production by enhanced copy of sanU and sanV in Streptomyces ansochromogenes and characterization of a novel glutamate mutase encoded by sanU and sanV (2005), Metab. Eng., 7, 165-173.
[Weng 2006] Weng, Y.; Hsu, F.; Yang, W.; Chen, H. Optimization of the overexpression of glutamate mutase S component under the control of T7 system by using lactose and IPTG as the inducers (2006), Enzyme Microb. Technol., 38, 465-469.
[Chen 2008] Chen, H.P.; Hsu, H.J.; Hsu, F.C.; Lai, C.C.; Hsu, C.H. Interactions between coenzyme B analogs and adenosylcobalamin-dependent glutamate mutase from Clostridium tetanomorphum (2008), FEBS J., 275, 5960-5968.
[Yoon 2010] Yoon, M.; Song, H.; Hakansson, K.; Marsh, E.N. Hydrogen tunneling in adenosylcobalamin-dependent glutamate mutase: evidence from intrinsic kinetic isotope effects measured by intramolecular competition (2010), Biochemistry, 49, 3168-3173.
[Ramezani 2011] Ramezani, M.; Resmer, K.L.; White, R.L. Glutamate racemization and catabolism in Fusobacterium varium (2011), FEBS J., 278, 2540-2551.
[Biedendieck 2010] Biedendieck, R.; Malten, M.; Barg, H.; Bunk, B.; Martens, J.H.; Deery, E.; Leech, H.; Warren, M.J.; Jahn, D. Metabolic engineering of cobalamin (vitamin B12) production in Bacillus megaterium (2010), Microb. Biotechnol., 3, 24-37.
[Wang 2015] Wang, J.; Zhang, K. Production of mesaconate in Escherichia coli by engineered glutamate mutase pathway (2015), Metab. Eng., 30, 190-196 .